Demethylalangiside (cpd08617) in ModelSEED biochemistry

formula C24H29NO10, charge 0, mass 491.0; SMILES C=C[C@H]1[C@H](O[C@@H]2O[C@H](CO)[C@@H](O)[C@H](O)[C@H]2O)OC=C2C(=O)N3CCc4cc(O)c(O)cc4[C@H]3C[C@H]21; InChIKey ODZVWJRTEQQVCO-RJRDEGSCSA-N

KEGG C11813

Consumed in:
- Demethylalangiside => Deacetylipecoside (rxn04116)
- Demethylalangiside <=> Alangiside (rxn04117)